MNXR203750: reaction in the MetaNetX namespace

Reaction: a 2'-deoxyribose 5'-monophosphate in double-stranded DNA (MNXM1563200) + N(2),3-ethenoguanine (MNXM571172) = a N(2),3-etheno-2'-deoxyguanosine in double-stranded DNA (MNXM1563538) + H2O (WATER)
Not balanced or not checked.

The same reaction in each source database:
- Rhea 83623: a N(2),3-etheno-2'-deoxyguanosine in double-stranded DNA + H2O = N(2),3-ethenoguanine + a 2'-deoxyribose 5'-monophosphate in double-stranded DNA
